Source: MetaCyc pathway diagram

Processes:
1. acetoacetate + acetyl-CoA <=> acetoacetyl-CoA + acetate
   catalysed by: acetoacetyl-CoA transferase (AtoA, AtoD) (inhibited by p-chloromercuribenzoate, acetyl-CoA, coenzyme A); butyrate--acetoacetate CoA-transferase (CtfA, CtfB) (inhibited by propan-1-ol, butanoyl-CoA, coenzyme A, pyruvate, acetoacetate, acetyl-CoA, butan-2-one, acetone, butan-1-ol)
2. coenzyme A + acetoacetyl-CoA <=> 2 acetyl-CoA
   catalysed by: acetyl-CoA acetyltransferase; acetyl-CoA C-acetyltransferase; acetoacetyl-CoA thiolase; MvaE (inhibited by coenzyme A); AtoB (inhibited by acetoacetyl-CoA); PhbA; mitochondrial acetyl-CoA acetyltransferase (needs or is activated by Na+ [mitochondrial matrix], K+ [mitochondrial matrix]); Thl (inhibited by 5,5'-dithio-bis-2-nitrobenzoate, iodoacetamide, ATP, butanoyl-CoA, coenzyme A); PhaA; BktB; Erg10; cytosolic acetyl-CoA acetyltransferase

The pathway described above is: acetoacetate degradation (to acetyl CoA)

Identifier: ACETOACETATE-DEG-PWY
